Organism: Homo sapiens
Source: CORUM
Purification: coimmunoprecipitation
Reference: PMID 16155590

Subunits (2):
- ABI1 (abl interactor 1): Abl interactor 1
- WASF2 (WASP family member 2): Actin-binding protein WASF2

Complex: ABI1-WASF2 complex
Functions: actin cytoskeleton organization
